MNXR190760: Cobinamide adenyltransferase

Reaction: adenosylcob(III)inamide (MNXM1103715) + diphosphate (MNXM11) + phosphate (MNXM9) = H(+) (MNXM1) + ATP (MNXM3) + Cobinamide (MNXM729643) + H2O (WATER)
Mass and charge balanced.
Compounds:
- adenosylcob(III)inamide (MNXM1103715; chebi:2480), C58H84CoN16O11, charge 1, SMILES CC1=C2N3[C@H]([C@H](CC(N)=O)[C@@]2(C)CCC(=O)NC[C@@H](C)O)[C@]2(C)[N+]4=C(C(C)=C5[N+]6=C(C=C7[N+](=C1[C@@H](CCC(N)=O)C7(C)C)[Co-2]364C[C@H]1O[C@@H](N3C=NC4=C3N=CN=C4N)[C@H](O)[C@@H]1O)[C@@H](CCC(N)=O)[C@]5(C)CC(N)=O)[C@@H](CCC(N)=O)[C@]2(C)CC(N)=O
- diphosphate (MNXM11; chebi:33019), HO7P2, charge -3, SMILES [H]OP(=O)([O-])OP(=O)([O-])[O-]
- phosphate (MNXM9; chebi:43474), HO4P, charge -2, SMILES [H]OP(=O)([O-])[O-]
- H(+) (MNXM1; mnx:PROTON), H, charge 1, SMILES [H+]
- ATP (MNXM3; chebi:30616), C10H12N5O13P3, charge -4, SMILES NC1=NC=NC2=C1N=CN2[C@@H]1O[C@H](COP(=O)([O-])OP(=O)([O-])OP(=O)([O-])[O-])[C@@H](O)[C@H]1O
- Cobinamide (MNXM729643; seedM:cpd03422), C48H71CoN11O8, charge -1, SMILES CC1=C2N3C(=C(CCC(N)=O)[C@]2(C)CC(N)=O)C=C2[N+]4=C(C(C)=C5N6[C@H]([C@H](CC(N)=O)[C@@]5(C)CCC(=O)NC[C@@H](C)O)[C@]5(C)[N+](=C1[C@@H](CCC(N)=O)[C@]5(C)CC(N)=O)[Co-3]364)[C@@H](CCC(N)=O)C2(C)C
- H2O (WATER; mnx:WATER), H2O, charge 0, SMILES [H]O[H]

The same reaction in each source database:
- BiGG CBIAT_DELETE (Cobinamide adenyltransferase): Adenosyl cobinamide + Phosphate + Diphosphate = ATP C10H12N5O13P3 + Cobinamide + H2O H2O
- ModelSEED rxn10090 (Cobinamide adenyltransferase; CBIAT): H2O + ATP + Cobinamide = Phosphate + PPi + H+ + Adenosyl cobinamide
